HNF4G (hepatocyte nuclear factor 4, gamma)
Signalling relations curated in SPIKE. Organism: Homo sapiens.

- Downstream: HNF4G regulates (effect not stated) SERPINA1 by transcription regulation [Drewes 1996, PMID 8622695]
- Downstream: HNF4G regulates (effect not stated) SHBG by transcription regulation [Selva 2005, PMID 15574421]
- Downstream: HNF4G regulates (effect not stated) AKR1C4 by transcription regulation [Ozeki 2002, PMID 12220531] [Ozeki 2001, PMID 11284743]
- Downstream: HNF4G regulates (effect not stated) APOA4 by transcription regulation [Archer 2005, PMID 15928313] [Sauvaget 2002, PMID 12105231]